3,3'-dipropyl-2,2'-thiadicarbocyanine
Homo sapiens, Comparative Toxicogenomics Database, MeSH C012944

Effects on cell and tissue processes:
- 3,3'-dipropyl-2,2'-thiadicarbocyanine results in decreased positive regulation of mitochondrial membrane potential, in Hep G2 Cells (PMID 27510327)
- 3,3'-dipropyl-2,2'-thiadicarbocyanine affects regulation of ATP metabolic process, in Hep G2 Cells (PMID 27510327)
- [3,3'-dipropyl-2,2'-thiadicarbocyanine affects regulation of ATP metabolic process] which results in decreased abundance of Adenosine Triphosphate, in Hep G2 Cells (PMID 27510327)
